MNXR197441: reaction in the MetaNetX namespace

Reaction: 7,8-dihydroneopterin 2'-phosphate (MNXM1363491) + H2O (WATER) = 7,8-dihydroneopterin (MNXM1371237) + phosphate (MNXM9)
Mass and charge balanced.
EC numbers: 3.6.1

The same reaction in each source database:
- MetaCyc RXN-12358: 7,8-dihydroneopterin 2'-phosphate + H2O => D-erythro-7,8-dihydroneopterin + phosphate
